MEP1A
Organism: Homo sapiens

Complexes listed under this subunit:
- MEP1A x4 [PDB; PDB:7uaf, PDB:7uab]
- MEP1A x4, FETUB x2 [PDB; PDB:7uai]
- Meprin A: MEP1A, MEP1B [CORUM, Compleat; PMID 8262185]